Pathway figure: CGAS–STING signaling pathway plays a crucial role in pancreatic diseases
Paper: cGAS–STING signaling pathway as a therapeutic target in human diseases. Yang Xiao, et al. Chin Med J (Engl). 2025 Nov 21;138(24). PMC12721782, F7

Caption: The cGAS–STING signaling pathway plays a crucial role in pancreatic diseases. Research on the cGAS–STING signaling pathway in pancreatic diseases has focused primarily on AP and PDAC. In AP, cGAS–STING serves as a potent driver of inflammation and organ damage. In PDAC, STING activation typically promotes antitumor immunity and has therapeutic potential. AP: Acute pancreatitis; Anti-: Inhibit disease progression; BST2+ macrophage: Bone marrow stromal antigen 2-positive macrophage; cGAS: Cyclic GMP-AMP synthase; CXCL7: C-X-C motif ligand 7; dsDNA: Double-stranded DNA; EV: Extracellular vesicle; IFN-I: Type I interferon; PDAC: Pancreatic ductal adenocarcinoma; Pro-: Promote disease progression; STING: Stimulator of interferon genes. Created with BioRender.com
